Regulon: CPH2 regulon
Organism: Candida albicans SC5314
Source: YEASTRACT+ (part 1 of 2)
Targets: 3218 genes: 75 with DNA binding evidence, 3195 with expression evidence, 52 with both
Sign: positive means that the factor raises the gene's expression
Systematic name: C6_00280W_A
Product: Cph2p

ChIP-seq (direct evidence; PMID 30596634). Strain SC5314. Condition: Anaerobic growth in Todd-Hewitt at 37.C for 24h. Genes bound (14):
ATO9, C1_01510W_A, C1_10840C_A, C3_07550C_A, C4_00750C_A, CDC21, CR_00310C_A, CSR1, DEF1, EFG1, GRP2, HIT1, HMS1, TYE7

EMSA (direct evidence; PMID 30596634). Strain SC5314. Condition: Anaerobic growth in Todd-Hewitt at 37.C for 24h. Genes bound (1):
HMS1

ChIP-seq (direct evidence; PMID 26342020). Strain SC5314. Condition: Control. Genes bound (63):
AAF1, AAT22, AGP2, ALG8, IFD1, C1_05830W_A, C1_07160C_A, C1_09430W_A, C2_05570C_A, C2_05640W_A, C2_06570C_A, C2_09980W_A, C3_04840C_A, C3_05510W_A, C4_00920C_A, C6_03370W_A, C7_00430W_A, CDC21, CDC27, CDR3, CDR4, CEK2, CR_01440C_A, CR_04270C_A, CR_06380C_A,
CR_08260C_A, CTN3, CWH8, DFI1, DRE2, EAF6, FGR6-1, FGR6-4, GAP6, GLK1, GLK4, GLX3, GNA1, GPH1, GPI7, GPM1, GSC1, HGT7, HMS1, HSP21, HSP78, HXK2, IFD6, ILV5, MAL31,
MDR1, OSM2, PGA61, PRD1, RPL23A, RPL7, RSN1, STP2, TCC1, TOS1, VAN1, ZCF18, ZSF1

Northern blot - wt vs TF mutant (indirect evidence; PMID 11533231). Strain SC5314. Condition: Lee's medium. Genes positively regulated (1):
TEC1

Northern blot - wt vs TF mutant (indirect evidence; PMID 11595734). Strain SC5314. Condition: Lee's medium 37oC. Genes positively regulated (6):
C6_02690C_A, DDR48, ECE1, HWP1, HYR1, RBT4

Northern blot - wt vs TF mutant (indirect evidence; PMID 11595734). Strain SC5314. Condition: Serum 37oC. Genes positively regulated (2):
DDR48, HWP1

Northern blot - wt vs TF mutant (indirect evidence; PMID 11595734). Strain SC5314. Condition: Control 37oC. Genes positively regulated (5):
DDR48, EBP1, HWP1, HYR1, RBT4

Microarray analysis - wt vs TF mutant (indirect evidence; PMID 11595734). Strain SC5314. Condition: Lee's medium 37oC. Genes positively regulated (7):
EBP1, ECE1, HWP1, HYR1, RBT1, RBT4, SAP5

Microarray analysis - wt vs TF mutant (indirect evidence; PMID 11595734). Strain SC5314. Condition: Serum 37oC. Genes positively regulated (1):
ECE1

Northern blot - wt vs TF mutant (indirect evidence; PMID 11595734). Strain SC5314. Condition: Lee's medium 25oC. Genes positively regulated (3):
HSP12, RBT1, WH11

Northern blot - wt vs TF mutant (indirect evidence; PMID 11595734). Strain SC5314. Condition: Lee's medium 37oC. Genes negatively regulated (2):
HSP12, WH11

Microarray analysis - wt vs TF mutant (indirect evidence; PMID 11595734). Strain SC5314. Condition: Lee's medium 37oC. Genes negatively regulated (2):
HSP12, WH11

Northern blot - wt vs TF mutant (indirect evidence; PMID 11595734). Strain SC5314. Condition: Control 37oC. Genes negatively regulated (1):
RBT1

Microarray analysis - wt vs TF mutant (indirect evidence; PMID 11595734). Strain SC5314. Condition: Serum 37oC. Genes negatively regulated (4):
RBT4, SAP5, SAP6, WH11

Northern blot - wt vs TF mutant (indirect evidence; PMID 11595734). Strain SC5314. Condition: Serum 37oC. Genes negatively regulated (1):
SAP5

Microarray analysis - wt vs TF mutant (indirect evidence; PMID 11595734). Strain SC5314. Condition: Lee's medium 25oC. Genes negatively regulated (1):
WH11

RT-PCR - wt vs TF mutant (indirect evidence; PMID 20435697). Strain SC5314. Condition: cecum. Genes positively regulated (2):
C1_07160C_A, ECE1

RT-PCR - wt vs TF mutant (indirect evidence; PMID 26342020). Strain SC5314. Condition: Control. Genes positively regulated (10):
BRG1, C5_04540C_A, CDR4, ERG251, HEM13, HMS1, HSP21, OSM1, PTR2, ZCF23

RNA-seq - wt vs TF mutant (indirect evidence; PMID 26342020). Strain SC5314. Condition: Control. Genes positively regulated (8):
C2_05170W_A, C2_10630W_A, C5_04470C_A, GPI15, CUP1, PTR2, STF2, ZCF23

RNA-seq - wt vs TF mutant (indirect evidence; PMID 26342020). Strain SC5314. Condition: Control. Genes negatively regulated (1):
C7_04340C_A

RT-PCR - wt vs TF mutant (indirect evidence; PMID 26342020). Strain SC5314. Condition: Control. Genes negatively regulated (2):
CIT1, FRP2

RT-PCR - wt vs TF mutant (indirect evidence; PMID 30596634). Strain SC5314. Condition: Anaerobic growth in Todd-Hewitt at 37.C for 24h. Genes positively regulated (2):
HMS1, TYE7

RNA-seq analysis - WT vs TF Deletion (indirect evidence; PMID 26342020). Strain SC5314. Condition: Grown in YPD overnight to optical densities at 600 nm (OD600) of 14.14 and 11.54 for the wild type and 12.05 and 12.35 for the cph2 mutant. Transcription factor gene deletion. Genes positively regulated (433):
AAF1, ADE1, ADE13, ADE2, ADE5,7, ADE6, ADH1, ADH5, AHP1, ALP1, ALS9, ANB1, AOX1, AQY1, ARE2, ARF1, ASR1, ASR2, ASR3, ATO9, BGL2, BNA4, BRG1, C1_00160C_A, C1_00190C_A,
C1_00310W_A, C1_00420W_A, GAC1, C1_01360C_A, C1_01490W_A, C1_01510W_A, C1_01930W_A, C1_02060W_A, C1_02330C_A, C1_02410C_A, TCB3, C1_03240W_A, C1_03750W_A, IFD1, C1_04180W_A, C1_04590W_A, C1_05150C_A, C1_05320C_A, C1_06490C_A, RTT102, C1_07160C_A, C1_08040W_A, C1_08350C_A, C1_08770W_A, C1_08960W_A,
C1_08970W_A, C1_09000W_A, C1_09040C_A, C1_09520C_A, CUB1, C1_10170W_A, C1_10280C_A, C1_10500W_A, C1_10840C_A, C1_11000C_A, C1_11200W_A, C1_11260C_A, C1_11280W_A, C1_11580W_A, C1_13190W_A, C1_13270W_A, C1_13330C_A, C2_00770W_A, C2_01720C_A, C2_02330W_A, C2_02920W_A, C2_02930C_A, C2_03110W_A, C2_03260W_A, C2_03360W_A,
C2_04000C_A, C2_04080W_A, C2_04670W_A, C2_05080C_A, C2_05810W_A, C2_05820W_A, C2_05830C_A, C2_05860C_A, CIS302, C2_06570C_A, C2_06630C_A, C2_07630C_A, C2_08100W_A, C2_08160C_A, C2_09310C_A, C2_09330C_A, C2_09590C_A, C2_09670C_A, C2_09680W_A, C2_09820W_A, C2_09980W_A, C2_10070W_A, C2_10650W_A, C3_00230C_A, C3_00360W_A,
C3_01430W_A, C3_01540W_A, PMP3, YSY6, C3_03210W_A, C3_03470W_A, C3_04120C_A, C3_04130W_A, C3_04150W_A, C3_04210W_A, C3_05150W_A, C3_06860C_A, C3_07280C_A, C3_07590W_A, C3_07840C_A, C4_01860C_A, C4_02330C_A, C4_02340W_A, C4_02620C_A, C4_03000C_A, C4_03050C_A, C4_03200C_A, C4_03740W_A, C4_03960W_A, C4_04020C_A,
C4_04380C_A, C4_04800W_A, C4_05580C_A, C4_06290W_A, C4_06620C_A, C4_06710W_A, C5_00100C_A, C5_00390C_A, C5_00800C_A, C5_00920W_A, C5_01420W_A, C5_02190C_A, C5_02640W_A, C5_02690W_A, C5_02920W_A, C5_03440W_A, C5_03800W_A, C5_04030W_A, C5_04480C_A, C5_04690C_A, C5_05340W_A, C5_05360C_A, C5_05440C_A, C5_05460C_A, C6_00250W_A,
C6_00270W_A, C6_00760W_A, GPX31, C6_01210W_A, C7_00350C_A, C7_00590W_A, C7_00880C_A, C7_00910C_A, LSM4, C7_02600C_A, C7_02850W_A, C7_03030W_A, C7_03200C_A, C7_03560W_A, CAT1, CBF1, CBP1, CCP1, CDC19, CDC37, CDR4, CDS1, CHC1, CIRT4B, CLB4,
CMK1, COQ6, COX4, COX6, COX7, CPH2, CRM1, CR_00090C_A, CR_00310C_A, CR_00460C_A, CR_00910W_A, CR_01440C_A, CR_01490C_A, CR_03470W_A, CR_03870W_A, CR_03930C_A, CR_04220C_A, CR_04680C_A, CR_05440W_A, CR_05470C_A, CR_05680C_A, MDM36, CR_06070W_A, CR_06500C_A, CR_06510W_A,
CR_06570C_A, CR_06820W_A, CR_07140C_A, CR_07500W_A, CR_07680C_A, CR_08480C_A, CR_08520C_A, CR_08880C_A, CR_09140C_A, CR_09150W_A, CR_09240C_A, CR_09580C_A, CR_09590W_A, CR_09640C_A, GNP2, CR_09930W_A, CSK1, CSP37, CTA9, CTM1, CYB5, CYP1, CYS3, DAD4, DAG7,
DAK2, DAP1, DBP8, DDR48, DES1, DOT5, DUG3, EAF6, ECM33, ENO1, ERG251, ERG3, ERO1, EST1, FBA1, FBP1, FCA1, FCY2, FDH3, FGR23, FRE10, GAC2, GAD1, GAP4, GAP5,
GCA1, GCA2, GCS1, GCV1, GCV2, GDH3, GIS2, GIT1, GIT3, GLK1, GLO2, GLX3, GND1, GPH1, GPM1, GRE2, GRE3, GST2, GTT12, HAP3, HEM13, HGT13, HGT17, HGT19, HGT2,
HGT6, HGT7, HHF1, HHT1, HHT2, HIS1, HMO1, HMS1, HRT1, HSK3, HSP104, HSP21, HSP30, HSP70, HTA2, HTB1, HTS1, HXK2, IAH1, IFD6, IFE2, ILV3, ILV5, IRO1, ISN1,
IST2, JEN2, KAR2, KIS2, LAB5, LEU2, LEU42, LSC1, LSP1, LYS142, MAL2, MAL31, MBP1, MDG1, MMS21, MRF1, MRT4, MUM2, MUP1, NOP10, NSP1, OFD1, OLE1, ORF298, OSM1,
PBR1, PCK1, PDC11, PDE2, PDX3, PGA10, PGA13, PGA39, PGA4, PGA45, PGA48, PGA50, PGA53, PGA56, PGI1, PGK1, PGM2, PHHB, PHO15, PHO84, PHO87, PIR1, POM152, POS5, POX1-3,
PRN4, PRP22, PSA2, PST1, PST2, PTR22, PUS4, RAC1, RAM2, RAS2, RCL1, RFC1, RHB1, RHD3, RHR2, RIB5, RLP24, RNH1, RNR21, RNR22, ROB1, RPC11, RPL10A, RPL14, RPL17B,
RPL6, RPN5, RPP1A, RPS16A, RPS20, RPS25B, RPS28B, RPS30, RRS1, RXT3, SAH1, SBP1, SCS7, SDS22, SFL2, SHM2, SIS1, SLD1, SNO1, SOD2, SOU2, SRB1, STB3, STI1, SUI1,
SUR2, TAL1, TBF1, TDH3, TEF2, TFS1, THI13, TPK2, TPS1, TPS2, TPS3, TPT1, UBC4, UBC8, UCF1, UGA1, UGP1, URA2, URE2, WH11, WOR3, WSC2, WSC4, XKS1, XYL2,
YDC1, YHB1, YKE2, YPS7, YWP1, ZCF21, ZPR1, ZSF1

RNA-seq analysis - WT vs TF Deletion (indirect evidence; PMID 26342020). Strain SC5314. Condition: Grown in YPD overnight to optical densities at 600 nm (OD600) of 14.14 and 11.54 for the wild type and 12.05 and 12.35 for the cph2 mutant. Transcription factor gene deletion. Genes negatively regulated (441):
ACB1, ACC1, ACS1, ACS2, ADH2, ADK1, ADR1, ALD5, ALS1, ALS2, AOX2, APE3, ARD, ARG4, ARO1, ARO2, ARO8, ASH1, ATF1, ATG15, ATO1, ATO10, ATO6, ATP16, ATP18,
ATP3, ATP5, ATP7, AVT7, BMT3, BMT5, C1_00020C_A, C1_00030C_A, C1_00370W_A, C1_00410C_A, C1_00460W_A, C1_00520W_A, C1_01040W_A, C1_01190C_A, C1_01400C_A, C1_01580W_A, C1_01720C_A, C1_02970W_A, C1_03270W_A, C1_03280W_A, C1_03720C_A, C1_04030W_A, C1_04430C_A, C1_04600C_A, C1_04640W_A,
C1_04820C_A, C1_05270C_A, C1_06070W_A, C1_07630W_A, C1_08690W_A, C1_08730W_A, C1_09470C_A, RFA3, C1_09940W_A, C1_10130W_A, C1_10240C_A, C1_10250C_A, C1_10470W_A, C1_11690W_A, C1_11770C_A, C1_11890W_A, C1_12140W_A, C1_12180C_A, C1_12240C_A, C1_12540W_A, C1_12690C_A, C1_12900W_A, C1_12910W_A, C1_13560W_A, C1_13810W_A,
ZMS1, C1_14030W_A, C1_14050C_A, LSM5, HMA1, C2_00600C_A, C2_00620C_A, NRI1, C2_01530C_A, C2_01690W_A, C2_01860C_A, C2_02050C_A, C2_02290C_A, C2_02500W_A, C2_02580W_A, ERI1, C2_03500W_A, C2_03950W_A, C2_05300C_A, C2_05760C_A, C2_05990C_A, C2_06260W_A, C2_07140W_A, C2_07740W_A, C2_08420W_A,
C2_08460C_A, C2_08510W_A, C2_08620W_A, C2_08910C_A, PPR11, C2_09830C_A, C2_10870W_A, C3_00010C_A, C3_00170C_A, C3_00400C_A, C3_00450C_A, C3_01140W_A, C3_01340W_A, C3_01590W_A, C3_01950C_A, C3_01970C_A, C3_02080W_A, C3_02090C_A, C3_02290W_A, WSS1, C3_03190C_A, C3_03930W_A, C3_04330C_A, C3_06240C_A, C3_06260C_A,
C3_06400C_A, C3_06600C_A, C3_06610W_A, C3_06640W_A, C3_06730W_A, C3_06740W_A, C4_00060W_A, C4_00070C_A, C4_00080C_A, C4_00250W_A, C4_00470C_A, C4_00880W_A, C4_01140C_A, C4_01290W_A, C4_01930C_A, C4_02930W_A, C4_03090W_A, C4_03190W_A, AIF1, C4_03410W_A, C4_03770W_A, C4_04820C_A, C4_04970C_A, C4_05250W_A, C4_05310W_A,
C4_05400C_A, C4_05730W_A, C4_05820W_A, C4_05860W_A, C4_05870C_A, C4_06160W_A, C4_06200W_A, C4_06430C_A, C4_07000W_A, C4_07010C_A, C4_07140W_A, C4_07220C_A, C4_07240W_A, UBC13, C5_00850C_A, C5_01050C_A, C5_01230C_A, C5_01730W_A, C5_02040W_A, C5_02330W_A, C5_02740W_A, SPT8, C5_02990W_A, C5_03980W_A, C5_04380C_A,
C5_04410C_A, C5_04770W_A, C5_05060C_A, COR1, C5_05250C_A, C6_00210W_A, C6_00310W_A, OCT1, C6_00890W_A, C6_00920W_A, C6_00980C_A, C6_01080C_A, C6_01490C_A, C6_01940W_A, C6_02480W_A, C6_02660C_A, C6_02940C_A, C6_03070C_A, C6_03290W_A, C6_03730C_A, PHO80, C6_04110W_A, C6_04120C_A, C6_04180W_A, C6_04420W_A,
C6_04560W_A, C7_00010C_A, C7_00030W_A, C7_00240W_A, C7_00760C_A, C7_00770W_A, C7_01020C_A, C7_01040C_A, C7_01350C_A, C7_01400C_A, C7_01600W_A, C7_01700W_A, C7_02010C_A, C7_02080W_A, C7_03350C_A, C7_03650W_A, C7_04320W_A, CAN2, CAR1, CAR2, CAS1, CAT2, CBK1, CDG1, CDR11,
CHS2, CIT1, COX11, CRD2, CR_00010C_A, CR_00130C_A, CR_02300C_A, CR_02500W_A, MRP21, CR_03110W_A, CR_03250C_A, CR_03510W_A, CR_03520C_A, CR_03780C_A, CR_04150W_A, CR_04580W_A, CR_04650W_A, INO80, CR_04860C_A, CR_04880W_A, CR_05310W_A, CR_05450C_A, CR_05970C_A, CR_06530W_A, CR_06650C_A,
CR_06870C_A, CR_07120C_A, CR_07320C_A, CR_07740W_A, CR_08000C_A, CR_08130W_A, CR_08610W_A, CR_08650C_A, CR_08670C_A, CR_09100C_A, CR_10380C_A, CR_10390W_A, VPS3, CSA1, CSE4, CTA2, CTN1, CTN3, CYB2, CYC1, DAC1, DFI1, DFR1, DIP5, DOA4,
DPP3, DUN1, DUR3, ECM18, ECM22, ECM29, ENA21, ESS1, FAA2, FAA4, FAD3, FAS1, FAS2, FGR22, FGR38, FGR51, FMO1, FRE30, FRP1, FRP2, FRP5, FRP6, FTH1, FUM12, GAP2,
GDE1, GFA1, GLE1, GPX2, GRP1, GSG1, GTT13, HAP31, HAP41, HAP43, HGT5, HIS3, HMX1, HOL4, HOM2, HXK1, IFI3, IFR2, IMG2, ISU1, JEN1, KAR4, LAC1, LCB2, LEU5,
LYS144, LYS22, MCU1, MDH1, MDH1-1, MDJ1, MDJ2, MDL2, MDR1, MGM101, MLC1, MNN14, MNN15, C5_01700W_A, MRPL33, MRPL40, MSB1, MSF1, MSM1, MSN5, MSS4, MTLALPHA2, MTO1, MTS1, NAM2,
NAM7, NDE1, NPL3, NUC2, PAM16, PAM18, PCL5, PEP3, PEX11, PEX17, PGA37, PGA41, PHA2, PHO23, PHR1, PLC2, PMC1, PMR1, PMT5, POL5, PRE3, PRE5, PRE8, PRN2, PRO3,
PSO2, PTP3, PXA1, PXA2, QCR8, RAD3, RAD50, RDH54, RER2, RHD1, RIP1, RNA1, ROA1, RPN1, RRNL, RRNS, SCW11, SEC34, SFC1, SHE3, SKN1, SMI1B, SPE2, STB5, STE23,
SYG1, TAZ1, TEF4, TERT, TES15, TIM12, TIM44, TIM54, TLO10, TRP1, TRP3, TRP4, TRY4, TRY5, TSA1B, TSC2, TUF1, TUP1, TVP18, VMA10, VPS1, VPS21, VPS53, WOR2, YHM1,
YHM2, YIM1, YKT6, YKU80, YNK1, YPT31, ZCF5, ZDS1, ZFU2, ZRT2, tA(AGC)5, tA(UGC)1, tP(UGG)1, tR(CCU)1, tW(CCA)1, tW(CCA)2

RNA-seq - wt vs TF mutant (indirect evidence; PMID 30596634). Strain SC5314. Condition: Anaerobic growth in Todd-Hewitt at 37.C for 24h. Genes positively regulated (140):
AAH1, AGP2, ALP1, ALS2, ALS4, AQY1, ARG3, ASC1, BGL2, BMT4, C1_01510W_A, C1_02330C_A, C1_03400W_A, C1_05720W_A, C1_06000W_A, C1_08350C_A, C1_10580C_A, C1_11080W_A, C2_02220C_A, C2_02910W_A, C2_09820W_A, C3_00360W_A, C3_01180C_A, SMF11, C4_01240C_A,
MNN46, C5_04940W_A, C6_00290W_A, C6_00640C_A, C6_00760W_A, C6_00800C_A, C6_01360W_A, C6_01420C_A, C6_02280W_A, C6_02290C_A, C6_02350C_A, C6_02420W_A, C6_02480W_A, C6_03390W_A, C6_03600C_A, C7_01490W_A, C7_03480W_A, C7_03560W_A, CAN1, CAN2, CAT1, CCP1, CNT, COX15, CR_00310C_A,
CR_02570C_A, CR_08880C_A, CSH1, CYS3, CZF1, DAG7, DEF1, DOT5, ENA2, ENA21, FRP6, GAP4, GAP6, GLC3, GPD2, GRF10, GUT2, GZF3, HGT6, HMS1, IFA14, IFD6, ILV2, ILV5, ILV6,
LEU1, MAL2, MET14, MET3, MNN1, MNN14, MNN15, MUP1, NAG3, NAG4, NAT4, NTH1, OPY2, ORF298, PBR1, PCL1, PDC11, PGA18, PGA23, PHR1, PIR1, PTR22, QDR1, RAS2, RHR2,
RNR22, RPL10A, RPL11, RPL13, RPL14, RPL15A, RPL18, RPL25, RPL32, RPL35, RPL38, RPL42, RPL43A, RPL82, RPL8B, RPL9B, RPP0, RPP1A, RPP2B, RPS1, RPS10, RPS12, RPS13, RPS14B, RPS16A,
RPS19A, RPS21, RPS21B, RPS24, RPS26A, RPS42, RPS7A, SAM4, SAP10, SKN1, SOU1, TYE7, YWP1, C1_06140C_A, C6_02080W_A

RNA-seq - wt vs TF mutant (indirect evidence; PMID 30596634). Strain SC5314. Condition: Anaerobic growth in Todd-Hewitt at 37.C for 24h. Genes negatively regulated (62):
ACE2, ACH1, ALD5, AOX2, C1_03270W_A, C1_05160C_A, C1_09210C_A, C1_11320C_A, CIS301, C2_00750W_A, C2_02390W_A, C2_03110W_A, C2_08100W_A, C2_10000C_A, C3_01950C_A, C3_02390W_A, C3_04740C_A, C3_04840C_A, C3_04870W_A, C4_00080C_A, C4_01800W_A, C4_02930W_A, CPD2, C4_03950C_A, C4_06910W_A,
C6_02210W_A, C6_04420W_A, CDC21, CDG1, CFL2, CHA1, CR_04650W_A, CR_04820W_A, CR_07220C_A, CR_09100C_A, CSP1, ESC4, FET31, FMA1, GAL1, GAL10, HAK1, HMX1, HYR1, IDP2, IFR1, KIP2, MCD1, MSH6, MTM1,
NRG2, PGA7, RAD51, RBR1, RBT5, RHD3, RNR1, RTA4, SAP5, SOD5, TAR1, C2_09120C_A

RNA-seq analysis - WT vs TF Deletion (indirect evidence; PMID 32094252). Strain SC5314. Condition: Grown in Todd-Hewitt broth in an anaerobic chamber at 37°C for 24 hours. Transcription factor gene deletion. Genes positively regulated (1387):
AAH1, ABC1, ABP140, ADE2, ADE5,7, ADE6, ADK1, ADO1, AGC1, AGO1, AGP2, AHR1, AKR1, ALA1, ALG11, ALG2, ALP1, ALR1, ALS1, ALS2, ALS4, ALS5, ALS9, AMO2, APA2,
APN2, AQY1, ARC1, ARC18, ARD, ARF1, ARG11, ARG3, ARG5,6, ARG8, ARO3, ARO80, ARP4, ARV1, ARX1, ASC1, ASG1, ASR2, ATC1, ATM1, ATO6, AVT1, AXL1, AXL2, AYR2,
BAT21, BAT22, BFA1, BFR1, BGL2, BLP1, BMT4, BMT8, BMT9, BPH1, BRG1, BUD16, BUD5, BUR2, C1_00160C_A, C1_00200C_A, C1_00210C_A, C1_00420W_A, C1_00530C_A, C1_00630W_A, C1_01130W_A, C1_01150C_A, C1_01160C_A, C1_01220C_A, C1_01360C_A,
HOT1, C1_01490W_A, C1_01510W_A, C1_01750W_A, C1_01910W_A, C1_01930W_A, C1_02090C_A, C1_02290C_A, C1_02300W_A, C1_02330C_A, C1_02430C_A, C1_02450C_A, C1_02470W_A, C1_02800W_A, C1_03050W_A, C1_03360W_A, C1_03400W_A, C1_03620C_A, C1_03790C_A, C1_03830C_A, C1_03870C_A, C1_04040C_A, BST1, C1_04220C_A, C1_04470C_A,
C1_04590W_A, C1_04710C_A, C1_04720W_A, C1_04800C_A, C1_04840C_A, C1_04850C_A, C1_04970W_A, C1_05720W_A, C1_05730W_A, C1_06000W_A, SKY1, C1_06160W_A, C1_06400C_A, C1_06440C_A, C1_06470W_A, C1_06480C_A, C1_06500W_A, C1_06560W_A, C1_06590C_A, KIN28, C1_06760C_A, C1_06870C_A, C1_06890C_A, RTT102, C1_07160C_A,
C1_07220W_A, C1_07650W_A, C1_07660W_A, C1_07690C_A, C1_07950C_A, C1_08040W_A, NUO4, SFH1, C1_08240C_A, C1_08350C_A, C1_08470W_A, C1_08520C_A, C1_08630W_A, C1_08770W_A, C1_08800W_A, C1_09000W_A, C1_09040C_A, MNN47, C1_09320C_A, C1_09330W_A, C1_09430W_A, C1_09540W_A, C1_09550W_A, C1_09610W_A, C1_09650W_A,
C1_09710C_A, C1_09810W_A, C1_09820C_A, C1_09910C_A, C1_10110W_A, C1_10140C_A, C1_10170W_A, C1_10200C_A, C1_10250C_A, C1_10310W_A, C1_10440W_A, C1_10520W_A, C1_10580C_A, C1_10620W_A, TCB1, C1_10820C_A, C1_10840C_A, C1_10880W_A, C1_10970W_A, C1_11020W_A, C1_11050W_A, C1_11080W_A, C1_11110C_A, C1_11200W_A, C1_11370C_A,
C1_11410C_A, C1_11610C_A, C1_11770C_A, C1_11780W_A, C1_11790W_A, C1_11910W_A, C1_11930W_A, C1_12000C_A, C1_12280C_A, C1_12350W_A, C1_12570C_A, C1_12610W_A, C1_12680W_A, C1_12710C_A, C1_12820C_A, C1_12910W_A, C1_12920C_A, C1_13030C_A, C1_13040C_A, C1_13380W_A, C1_13820C_A, C1_14080W_A, C1_14160W_A, C1_14630C_A, HMA1,
PRP18, C2_00400C_A, C2_00550W_A, C2_00880W_A, C2_00890W_A, C2_01040W_A, C2_01220W_A, NRI1, C2_01720C_A, C2_01820C_A, C2_01930C_A, C2_02150C_A, C2_02220C_A, C2_02260W_A, C2_02360C_A, C2_02540W_A, C2_02580W_A, C2_02700C_A, C2_02710C_A, C2_02720W_A, C2_02820C_A, ERI1, C2_02910W_A, C2_02920W_A, C2_02930C_A,
C2_03260W_A, MNN41, C2_03830W_A, C2_03950W_A, C2_04000C_A, C2_04120C_A, TIF33, C2_04500W_A, C2_04570W_A, C2_04670W_A, C2_04700C_A, C2_05040C_A, C2_05270W_A, C2_05300C_A, C2_05330C_A, C2_05380W_A, C2_05390C_A, C2_05400W_A, C2_05410W_A, C2_05580W_A, C2_05710C_A, C2_05750W_A, C2_05810W_A, C2_05820W_A, C2_05830C_A,
C2_05910W_A, C2_05990C_A, C2_06040C_A, C2_06120C_A, C2_06320W_A, C2_06430C_A, C2_06520C_A, C2_06570C_A, C2_06660W_A, C2_06750C_A, C2_06800C_A, C2_06850W_A, C2_06950C_A, C2_07030C_A, HSH49, C2_07080C_A, C2_07110C_A, C2_07190C_A, C2_07280W_A, C2_07290W_A, C2_07360W_A, C2_07420W_A, C2_07630C_A, C2_07680W_A, C2_07860W_A,
C2_07870C_A, C2_07980W_A, C2_08160C_A, C2_08180C_A, C2_08330W_A, C2_08390W_A, C2_08450W_A, C2_08530C_A, C2_08660C_A, FPK1, RHA1, C2_09500W_A, C2_09510C_A, C2_09660W_A, C2_09680W_A, C2_09820W_A, C2_09860C_A, C2_09880C_A, PPR7, MIG2, C2_10810W_A, C3_00100W_A, C3_00300W_A, C3_00310C_A, C3_00340W_A,
C3_00360W_A, C3_00530C_A, C3_00610W_A, C3_00640W_A, C3_00660W_A, NDU1, C3_01180C_A, C3_01190C_A, C3_01220W_A, C3_01230C_A, C3_01430W_A, C3_01520C_A, C3_01540W_A, C3_01560W_A, C3_01620W_A, C3_01660W_A, C3_01670W_A, C3_01680C_A, C3_01850W_A, PAL1, C3_01900C_A, C3_02020W_A, C3_02040C_A, PSP2, C3_02180C_A,
C3_02340W_A, C3_02350W_A, C3_02360C_A, C3_02410C_A, STH1, C3_02570W_A, C3_02770C_A, C3_02850C_A, C3_02870C_A, C3_03410C_A, C3_03670W_A, C3_04230W_A, C3_04260W_A, SNU13, C3_04510W_A, C3_04650W_A, C3_04690C_A, C3_05090C_A, C3_05140C_A, C3_05160C_A, C3_05320W_A, C3_05380W_A, C3_05400C_A, C3_05450C_A, C3_05800W_A,
C3_05820W_A, C3_05900W_A, C3_06140W_A, C3_06150W_A, C3_06270C_A, C3_06370C_A, C3_06660C_A, C3_06700C_A, C3_06860C_A, C3_06920W_A, C3_07140C_A, C3_07370W_A, C3_07420W_A, C3_07670W_A, C3_07800C_A, C4_00100C_A, C4_00290C_A, C4_00460C_A, C4_00590C_A, C4_00810C_A, C4_00860C_A, C4_00940W_A, SMF11, C4_01090C_A, C4_01230C_A,
C4_01240C_A, C4_01500W_A, C4_01560C_A, C4_01650C_A, C4_01660W_A, C4_01730C_A, C4_01760W_A, C4_01860C_A, C4_02080W_A, GPI14, C4_02110W_A, C4_02260C_A, C4_02330C_A, C4_03000C_A, C4_03140C_A, C4_03310C_A, C4_03530W_A, C4_03600C_A, C4_03830W_A, C4_03960W_A, C4_04140W_A, C4_04390W_A, C4_04510W_A, C4_04560C_A, C4_05010W_A,
C4_05230C_A, C4_05250W_A, C4_05330C_A, C4_06160W_A, C4_06210C_A, C4_06620C_A, C4_06680C_A, C4_06710W_A, C4_06740C_A, MNN46, C4_07140W_A, C4_07160W_A, C4_07170C_A, C5_00610C_A, C5_00620W_A, C5_00790C_A, C5_00800C_A, SET5, C5_01020C_A, C5_01090C_A, C5_01110W_A, C5_01530C_A, C5_01540W_A, C5_01550C_A, C5_01560C_A,
C5_01610W_A, C5_01710C_A, C5_01960C_A, C5_02280C_A, BUD32, C5_02590C_A, C5_02660C_A, C5_03100C_A, C5_03110C_A, C5_03170C_A, LSM7, C5_03410C_A, C5_03480C_A, C5_03510C_A, C5_03530C_A, C5_03550W_A, C5_03670C_A, C5_03810C_A, C5_03830C_A, C5_03840W_A, C5_03850W_A, C5_03920C_A, C5_04030W_A, C5_04290C_A, C5_04320C_A,
CSU57, C5_04610W_A, C5_04840C_A, C5_04910W_A, C5_04940W_A, C5_05130C_A, C5_05140W_A, C5_05150C_A, C5_05250C_A, C5_05340W_A, C6_00080C_A, NUO3, C6_00230W_A, C6_00250W_A, C6_00260W_A, C6_00290W_A, OCT1, C6_00360C_A, C6_00380C_A, C6_00390W_A, C6_00400C_A, C6_00430C_A, C6_00500C_A, C6_00520W_A, SME1,
